APOBEC4 (Homo sapiens): relations recorded in Comparative Toxicogenomics Database
This database curates links between chemicals and genes. Its gene-to-gene pairs are inferred by rule, often only because both genes are linked to the same chemical, so the cited papers may not show a direct effect.

APOBEC4 has its expression controlled by PPARA [PMID 19710929].
APOBEC4 is affected by benzo[a]pyrene [PMID 27901495]; pirinixic acid [PMID 19710929]; rotenone [PMID 29955902].